p-aminobenzoate biosynthesis

Organism: Saccharomyces cerevisiae S288C
Source: YeastPathways SGD 22.5

Identifier: PWY3O-1874
Synonyms: para-aminobenzoate biosynthesis; p-aminobenzoic acid biosynthesis; pABA biosynthesis
Pathway class: Aromatic Compound Biosynthesis
Linked pathways: chorismate -> chorismate biosynthesis

Steps:
1. L-glutamine + chorismate => 4-amino-4-deoxychorismate + L-glutamate (EC 2.6.1.85; PABASYN-RXN)
   enzyme: aminodeoxychorismate synthase, encoded by ABZ1 (YNR033W)
2. 4-amino-4-deoxychorismate => H+ + 4-aminobenzoate + pyruvate (EC 4.1.3.38; ADCLY-RXN)
   enzyme: aminodeoxychorismate lyase, encoded by ABZ2 (YMR289W)

Genes (2): ABZ1, ABZ2
